Elucidating the role of Rhodiola rosea L. in sepsis-induced acute lung injury via network pharmacology: emphasis on inflammatory response, oxidative stress, and the PI3K-AKT pathway
Elucidating the role of Rhodiola rosea L. in sepsis-induced acute lung injury via network pharmacology: emphasis on inflammatory response, oxidative stress, and the PI3K-AKT pathway. Lu Jiang, et al. Pharm Biol. 2024 Mar 6;62(1). PMC10919309, F4

Map of the PI3K-AKT signalling pathway

Possible Homo sapiens genes, matched automatically to the figure's text: MTOR, RHEB, TSC2, EIF4B, GRB2, BCR, SYK, CD19, MYC, PTEN, RBL2, BAD, RXRA, MDM2
